Candidate Homo sapiens genes, from OCR of the figure and alias matching: GAPDH, GPI, PGR, MTOR, IRS1, INS, RS1

Caption: Overview of glucose metabolism in normal (A), AD (B), and PD (C) brains. (A) Glucose is the main energy substrate in the brain, as it is the principal source of ATP. In the brain, glucose is taken up from the bloodstream by specific glucose transporters, to be metabolized through glycolysis. Pyruvate enters the TCA cycle coupled with OXPHOS and ATP synthesis. Glucose transport in the brain occurs via GLUT1 in astrocytes and GLUT3 in neurons. Insulin-dependent GLUT4 transport also occurs in the brain, and its activation leads to insulin receptor signaling, occurring through the PI3K/Akt and MAPK pathways, regulating the brain’s main cellular functions. Glucose metabolism is prominent in the brain—especially in astrocytes—and strongly interconnected among the different cell types. Glucose 6-phosphate (G6P) can be channeled into the pentose phosphate pathway (PPP) to support NADPH synthesis, which is necessary to sustain the brain’s antioxidant defense, and this is enhanced by the recycling of fructose 6-phosphate (F6P) originating from the PPP back to G6P due to high GPI activity. (B) Glucose metabolism is impaired in AD brains. Signs of impaired insulin signaling cascade are present in AD brains, with insulin resistance and downregulation of insulin receptors, which contribute to brain glucose hypometabolism. In AD, decreased glucose metabolism impacts the metabolic crosstalk between astrocytes and neurons, as the lactate shuttle is impaired, leading to reduced ATP synthesis. GLUT1 and -3 are decreased in AD brains, and this correlates to glucose hypometabolism, and is a major pathological sign of AD, whereas GLUT2 increases, indicating prominent astroglial activation in AD brains. Glycolysis increases in astrocytes and microglia, and this is associated with neurodegeneration. G6P and fructose 1,6-bisphosphate (F1,6BP) levels are inversely correlated with age. Hexokinase (HK), PK, and PFK are downregulated in neurons, whereas GAPDH is upregulated and can promote Aβ amyloidogenesis. Aβ plays a role in impairing the PPP, leading to G6P accumulation—which inhibits HK activity—and to decreased defense against ROS. Aβ oligomers also reduce the IR and promote synaptic spine deterioration. (C) Glucose metabolism is dysfunctional in PD brains, and this mirrors a significant loss of IR. Furthermore, IRS phosphorylation deactivates insulin signaling, leading to insulin resistance. Moreover, the glucose transporters GLUT1 and GLUT3 are downregulated. The decrease in glucose metabolism, prominent both in neurons and in astrocytes, is associated with pyruvate and lactate accumulation and deleterious ATP depletion. Depletion of the ATP-generating enzyme PGK is associated with neuronal deficits with PD-like symptoms. Low glucose promotes α-synuclein (α-syn) aggregation. α-Syn fibrils interact with GAPDH, aldolase (ALD), and enolase (ENO), and their activities are consequently decreased. Furthermore, GAPDH directly regulates α-syn aggregation and apoptotic neuronal cell death. Increased metabolite levels are reported in green, whereas decreased levels are reported in red.
Paper: Metabolic Features of Brain Function with Relevance to Clinical Features of Alzheimer and Parkinson Diseases. David Allan Butterfield, et al. Molecules. 2022 Feb;27(3):951. PMC8839962, F1
Pathway figure: Metabolic Features of Brain Function with Relevance to Clinical Features of Alzheimer and Parkinson Diseases
